UDP-N-acetylmuramoyl-pentapeptide biosynthesis I (meso-diaminopimelate containing)

Organism: Escherichia coli K-12 MG1655
Source: EcoCyc 27.1

Steps:
1. UDP-N-acetyl-α-D-glucosamine + phosphoenolpyruvate => UDP-N-acetyl-α-D-glucosamine-enolpyruvate + phosphate (EC 2.5.1.7; UDPNACETYLGLUCOSAMENOLPYRTRANS-RXN)
   enzyme: UDP-N-acetylglucosamine 1-carboxyvinyltransferase, encoded by murA (b3189); inhibited by bromoacetate (irreversible), fosfomycin (irreversible), UDP-N-acetyl-α-D-glucosamine 3'-phosphate, UDP-N-acetyl-α-D-muramate (competitive); Km phosphoenolpyruvate 4 µM, phosphoenolpyruvate 1000 µM, phosphoenolpyruvate 0.4 µM, phosphoenolpyruvate 4.1 µM, UDP-N-acetyl-α-D-glucosamine 15 µM, phosphoenolpyruvate 0.4 µM; kcat UDP-N-acetyl-α-D-glucosamine 3.8 /s, UDP-N-acetyl-α-D-glucosamine 4.75 /s; evidence: experimental, PMID 4555418, 1512209, 8075064, 8075065, 8664284, 15751977, 21445328, 6222035
2. H+ + NADPH + UDP-N-acetyl-α-D-glucosamine-enolpyruvate => NADP+ + UDP-N-acetyl-α-D-muramate (EC 1.3.1.98; UDPNACETYLMURAMATEDEHYDROG-RXN)
   enzyme: UDP-N-acetylenolpyruvoylglucosamine reductase, encoded by murB (b3972); cofactors: FAD; activated by ammonium, K+; Km UDP-N-acetyl-α-D-glucosamine-enolpyruvate 12.5 µM, UDP-N-acetyl-α-D-glucosamine-enolpyruvate 20 µM, NADPH 1.6 µM, UDP-N-acetyl-α-D-glucosamine-enolpyruvate 1 µM, NADPH 19.9 µM, NADPH 22 µM; kcat UDP-N-acetyl-α-D-glucosamine-enolpyruvate 57 /s, NADPH 36 /s, NADPH 15 /s, UDP-N-acetyl-α-D-glucosamine-enolpyruvate 18 /s; evidence: experimental, PMID 17004716, 36973, 8448160, 7727397, 6222035, 8746627, 16436710, 22068704. Note: Steady-state enzyme kinetics show weak substrate inhibition by NADPH and strong substrate inhibition by UDP-N-GlcNAc-enolpyruvate [PMID 7727397].
3. L-alanine + UDP-N-acetyl-α-D-muramate + ATP => H+ + UDP-N-acetyl-α-D-muramoyl-L-alanine + phosphate + ADP (EC 6.3.2.8; UDP-NACMUR-ALA-LIG-RXN)
   enzyme: UDP-N-acetylmuramate—L-alanine ligase, encoded by murC (b0091); cofactors: Mn2+, Mg2+; inhibited by β-fluoro-L-alanine, 3-chloro-L-alanine, β-cyano-L-alanine; Km ATP 63.8 µM, ATP 92 µM, ATP 130 µM, ATP 140 µM, L-alanine 22.9 µM, L-alanine 40 µM, UDP-N-acetyl-α-D-muramate 10 µM, UDP-N-acetyl-α-D-muramate 34.3 µM, UDP-N-acetyl-α-D-muramate 39 µM, UDP-N-acetyl-α-D-muramate 44 µM, UDP-N-acetyl-α-D-muramate 58 µM, UDP-N-acetyl-α-D-muramate 300 µM, β-alanine 46 µM, UDP-N-acetyl-α-D-glucosamine-enolpyruvate 430 µM, L-serine 850 µM, glycine 2500 µM, UDP-N-acetyl-α-D-muramate 1000 µM, beta-anomer of UDP-N-acetylmuramate 2000 µM, ATP 450 µM, UDP-N-acetyl-α-D-muramate 100 µM, L-alanine 20 µM; kcat β-alanine 2.5 /s, L-alanine 16.3333 /s; evidence: experimental, PMID 4552992, 7601127, 4633672, 6125497, 8634271, 8976565, 1855644, 9268677, 11580296, 15193726. Note: It is possible to assay the enzymatic activity in the reverse direction; however, 10-fold more enzyme is required [PMID 7601127].
4. L-glutamate <=> D-glutamate (EC 5.1.1.3; GLUTRACE-RXN)
   enzyme: glutamate racemase, encoded by murI (b3967); activated by UDP-N-acetyl-α-D-muramoyl-L-alanine; Km L-glutamate 1200 µM, D-glutamate 4200 µM, D-glutamate 2100 µM; kcat L-glutamate 12.1667 /s, D-glutamate 43.3333 /s; evidence: experimental, PMID 8098327, 7901215, 8172902, 7873525, 17568739. Note: The equilibrium constant of the reaction is 1.1 [PMID 8172902].  The kinetic constants reported below were measured in the presence of 6.5 µM [PMID 7873525] or 400 µM [PMID 17568739] UDP-N-acetylmuramyl-L-Ala.
5. D-glutamate + UDP-N-acetyl-α-D-muramoyl-L-alanine + ATP => H+ + UDP-N-acetyl-α-D-muramoyl-L-alanyl-D-glutamate + phosphate + ADP (EC 6.3.2.9; UDP-NACMURALA-GLU-LIG-RXN)
   enzyme: UDP-N-acetylmuramoyl-L-alanine—D-glutamate ligase, encoded by murD (b0088); cofactors: K+, Mg2+; inhibited by DDP-N-acetylmuramoyl-L-alanyl-D-glutamate, phosphate, UDP-N-acetyl-α-D-muramoyl-L-alanyl-D-glutamate; Km ATP 106 µM, D-glutamate 67 µM, D-glutamate 55 µM, UDP-N-acetyl-α-D-muramoyl-L-alanine 7.5 µM, ATP 138 µM; evidence: experimental, PMID 3301347, 1765076, 9631510, 10464212, 10493791, 11722566, 17507028, 19403924. Note: A range of closely related analogs of D-glutamate has been tested as substrates or inhibitors of the enzyme [PMID 7908001].
   follows step 3
6. meso-diaminopimelate + UDP-N-acetyl-α-D-muramoyl-L-alanyl-D-glutamate + ATP => H+ + UDP-N-acetyl-α-D-muramoyl-L-alanyl-γ-D-glutamyl-meso-2,6-diaminopimelate + phosphate + ADP (EC 6.3.2.13; UDP-NACMURALGLDAPLIG-RXN)
   enzyme: UDP-N-acetylmuramoyl-L-alanyl-D-glutamate—2,6-diaminopimelate ligase, encoded by murE (b0085); activated by K+, phosphate; inhibited by N-acetylmuramate(alpha-methyl)-L-alanyl-D-glutamate, UDP-N-acetyl-α-D-muramoyl-L-alanyl-γ-D-glutamyl-meso-2,6-diaminopimelate, UDP-N-acetyl-α-D-muramate, UDP-N-acetyl-α-D-glucosamine, 1-phospho-N-acetylmuramoyl-L-alanyl-D-glutamate, N-acetylmuramate(beta-methyl)-L-alanyl-D-glutamate, UDP-N-acetyl-α-D-muramoyl-L-alanine, UDP, an analog of meso-diaminopimaleate; Km meso-diaminopimelate 40 µM, L,L-diaminopimelate 36000 µM, L-allocystathionine 3900 µM, D-cystathionine 10000 µM, meso-lanthionine 1500 µM, DDP-N-acetylmuramoyl-L-alanyl-D-glutamate 97 µM, ATP 620 µM, UDP-N-acetyl-α-D-muramoyl-L-alanyl-D-glutamate 76 µM, meso-diaminopimelate 36 µM; evidence: experimental, PMID 3905407, 4552992, 6125497, 2269304, 8021219, 8706910, 11124264, 3283102. Note: The reaction can be measured in the reverse direction in vitro [PMID 2269304], but it is likely not reversible in vivo.  Several analogs of meso-diaminopimelate can serve as substrates/inhibitors of the enzyme [PMID 2269304]. The enzyme prefers the meso isomer [PMID 8706910].
7. 2 D-alanine + ATP => H+ + D-alanyl-D-alanine + phosphate + ADP (EC 6.3.2.4; DALADALALIG-RXN)
   enzyme: D-alanine—D-alanine ligase, encoded by ddlB (b0092); inhibited by D-alanyl-D-alanine (noncompetitive), D-cycloserine phosphate, D-cycloserine (competitive), an aminoalkylphosphinate, D-alanyl-D-alanine; Km D-alanine 1.2 µM, D-alanine 3 µM, ATP 49 µM, glycine 2500 µM, (R)-2-aminobutanoate 170 µM, ATP 40 µM, D-alanine 3.3 µM; kcat D-alanine 31.1667 /s, D-alanine 14.7 /s, D-alanine 17 /s; evidence: experimental, PMID 9545431, 4552992, 1993184, 1554356, 7893688, 8807826, 16233841. Note: The KMs for the two D-alanine substrate molecules have been measured and differ considerably. Recorded below is the KM for binding the first D-alanine substrate.  Inhibition of the enzyme by a variety of phosphonate and phosphinate dipeptide analogs has been studied [PMID 8807826].  DdlB appears to have relatively broad substrate specificity [PMID 16233841].
   enzyme: D-alanine—D-alanine ligase, encoded by ddlA (b0381); inhibited by D-alanyl-D-alanine (noncompetitive), D-cycloserine (competitive), an aminoalkylphosphinate, D-alanyl-D-alanine; Km glycine 2300 µM, (R)-2-aminobutanoate 120 µM, ATP 38 µM, D-alanine 5.7 µM; kcat D-alanine 7.4 /s; evidence: experimental, PMID 1993184, 8807826. Note: The KMs for the two D-alanine substrate molecules have been measured and differ considerably. Recorded below is the KM for binding the first D-alanine substrate.  Inhibition of the enzyme by a variety of phosphonate and phosphinate dipeptide analogs has been studied [PMID 8807826].
8. D-alanyl-D-alanine + UDP-N-acetyl-α-D-muramoyl-L-alanyl-γ-D-glutamyl-meso-2,6-diaminopimelate + ATP => H+ + UDP-N-acetyl-α-D-muramoyl-L-alanyl-γ-D-glutamyl-meso-2,6-diaminopimeloyl-D-alanyl-D-alanine + phosphate + ADP (EC 6.3.2.10; UDP-NACMURALGLDAPAALIG-RXN)
   enzyme: D-alanyl-D-alanine-adding enzyme, encoded by murF (b0086); inhibited by a UDP-N-acetylmuramoyl-pentapeptide, a DDP-N-acetylmuramoyl-pentapeptide; Km ATP 164 µM, DDP-N-acetylmuramoyl-L-alanyl-D-glutamyl-meso-2,6-diaminoheptanedioate 25 µM, UDP-N-acetyl-α-D-muramoyl-L-alanyl-γ-D-glutamyl-meso-2,6-diaminopimelate 11 µM, D-alanyl-D-alanine 100 µM; evidence: experimental, PMID 4552998, 3301347, 2186811, 8021219, 8973200, 16377691. Note: The enzyme was first purified from E. coli K235 [PMID 13880737].  Several potential dipeptide substrates have been tested [PMID 2186811]. In addition, the enzyme can efficiently utilize UDP-MurNAc-tripeptide substrates that contain meso-lanthionine or L-allo-cystathionine in place of meso-DAP [PMID 8021219].
   follows step 6

Genes (9): murA, murB, murC, murI, murD, murE, ddlB, ddlA, murF

Identifier: PWY-6387
Pathway class: UDP-N-Acetylmuramoyl-Pentapeptide Biosynthesis
Part of: peptidoglycan biosynthesis I (meso-diaminopimelate containing)
Linked pathways: UDP-N-acetyl-α-D-muramoyl-L-alanyl-γ-D-glutamyl-meso-2,6-diaminopimelate -> peptidoglycan recycling I; L-alanine -> L-alanine biosynthesis I; meso-diaminopimelate -> L-lysine biosynthesis I; L-glutamate -> L-glutamate biosynthesis I; D-alanine -> alanine racemization; UDP-N-acetyl-α-D-glucosamine -> UDP-N-acetyl-D-glucosamine biosynthesis I
Evidence: experimental
References: PMID 10532377, 19229285, 18266853, 24389752

Summary:
Synthesis of peptidoglycan in E. coli K-12 is a complex process which occurs across two cell compartments. This pathway describes the first stage of this process - the cytoplasmic synthesis of UDP-N-acetylmuramoyl-pentapeptide (a nucleotide activated monosaccharide-peptide) from the essential peptidoglycan precursor UDP-N-acetyl-α-D-glucosamine. 

The first reaction of this pathway, an enolpyruvyl transfer from phosphoenolpyruvate (PEP) to the C3-hydroxyl group of UDP-N-acetylglucosamine, is catalysed by MurA [PMID 1512209]. The product of this reaction, UDP-N-acetylglucosamine-enolpyruvate, is then reduced to UDP-N-acetyl-muramate (UDP-MurNAc) in a reaction catalysed by the NADPH dependent flavoprotein MurB [PMID 8448160]. The final 4 steps of the pathway result in attachment of a pentapeptide stem to the lactyl group of UDP-MurNAc to form a UDP-MurNAc-pentapeptide (specifically UDP-N-acetyl-α-D-muramoyl-L-alanyl-γ-D-glutamyl-meso-2,6-diaminopimeloyl-D-alanyl-D-alanine). The composition of the pentapeptide stem varies within bacterial species (see [PMID 18194336]); in E. coli K-12 the pentapeptide is formed by successive addition of L-alanine, D-glutamate, meso-diaminopimelic acid (m-A2pm) and a D-alanyl-alanine dipeptide catalysed by the MurC, MurD, MurE and MurF ligases respectively [PMID 7601127, 1765076, 2269304, 2186811]. The pentapeptide stem contains several rare D-amino acids formed from their corresponding L-enantiomers through the action of amino acid racemases - alanine racemase I and II and glutamate racemase. 

In a subsequent pathway (see peptidoglycan biosynthesis I (meso-diaminopimelate containing)), the UDP-MurNAC-pentapeptide is transformed by the addition of N-acetylglucosamine and a lipid carrier molecule to form Lipid II (ditrans,octacis-undecaprenyldiphospho-N-acetyl-(N-acetylglucosaminyl)muramoyl-L-alanyl-γ-D-glutamyl-meso-2,6-diaminopimeloyl-D-alanyl-D-alanine) which is the monomer unit transported across the inner membrane for peptidoglycan maturation (described in peptidoglycan maturation (meso-diaminopimelate containing)).

The enzymes of this pathway are essential for growth and are thus attractive targets for antibacterial drug development (see for example reviews by [PMID 12492849, 17692001, 21261855, 21822642]).

Review: [PMID 18266853]
